Reaction: NADP+ + AKR4C8 <-> Enzyme-ligand complex (SABIO-RK)

Arabidopsis thaliana: With NAD(+) or NADP(+) as acceptor (EC 1.1.1), AKR4C8 (O80944). Source: Characterization of two novel aldo-keto reductases from Arabidopsis: expression patterns, broad substrate specificity, and an open active-site structure suggest a role in toxicant metabolism following stress (PMID 19616008).
  - AKR4C8 + NADP+ => Enzyme-ligand complex